3-hydroxy-3-[(2S,3R)-3-hydroxybutan-2-yl]pentanedioyl-[PedI polyketide synthase] (cpd48873) in ModelSEED biochemistry

formula C23H39N3O13PR2S, charge -1; SMILES *[NH2+][C@@H](COP(=O)([O-])OCC(C)(C)[C@@H](O)C(=O)NCCC(=O)NCCSC(=O)CC(O)(CC(=O)[O-])[C@@H](C)[C@@H](C)O)C(*)=O

MetaCyc PedI-intermediate-2

Formed in:
- H2O + an acetyl-[PedN acyl-carrier protein] + (4S,5R)-5-hydroxy-4-methyl-3-oxohexanoyl-[PedI polyketide synthase] <=> H+ + a holo [PedD acyl-carrier protein] + 3-hydroxy-3-[(2S,3R)-3-hydroxybutan-2-yl]pentanedioyl-[PedI polyketide synthase] (rxn58103)
Consumed in:
- 3-hydroxy-3-[(2S,3R)-3-hydroxybutan-2-yl]pentanedioyl-[PedI polyketide synthase] <=> H2O + (2E)-3-[(2R,3R)-3-hydroxybutan-2-yl]pent-2-enedioyl-[PedI polyketide synthase] (rxn57712)